Putative molecular pathway that links GSK3B activity with the resistance of pancreatic cancer cells to DNA damage induced by gemcitabine and ionizing radiation
Glycogen synthase kinase‐3β is a pivotal mediator of cancer invasion and resistance to therapy. Takahiro Domoto, et al. Cancer Sci. 2016 Oct;107(10):1363-1372. PMC5084660, F3

(a) Putative molecular pathway that links GSK3β activity with the resistance of pancreatic cancer cells to DNA damage induced by gemcitabine and ionizing radiation. The effects of GSK3β on E2F‐dependent gene transcription and on the expression of RR, TS and TK remain to be determined. CDK, cyclin‐dependent kinase; E2F, E2 factor; circled P, phoshorylation; Rb, retinoblastoma (tumor suupressor protein); RR, ribonucleotide reductase; TK, thymidine kinase; TS, thymidylate synthase. (b) Regulation of MGMT expression by GSK3β signaling in glioblastoma. GSK3β inhibition results in c‐Myc activation directly and via activation of β‐catenin‐mediated signaling, which consequently increases recruitment of DNMT3A by c‐Myc to the MGMT promoter, thus increasing de novo DNA methylation in the MGMT promoter. The methylated status of the MGMT promoter increases the sensitivity of glioblastoma to temozolomide. DNMT3A, DNA (cytosine‐5)‐methyltransferase 3A; MGMT, O6‐methylguanine DNA methyltransferase.

Possible Homo sapiens genes, matched automatically to the figure's text: GSK3B, CDK6, CDK4, CTNNB1, DNMT3A, MGMT
